Relations of Homo sapiens WWTR1-AS1 in Comparative Toxicogenomics Database, through Pathway Commons

WWTR1-AS1 is affected by bisphenol A [PMID 31715268]; propanal [PMID 26079696]; tebuconazole [PMID 30458266].